Manipulating the PD-1 pathway to improve immunity
Manipulating the PD-1 pathway to improve immunity. Alice O. Kamphorst, et al. Curr Opin Immunol. ;25(3):381-388. PMC5946314, F1

Upon engagement with PD-L1 or PD-L2, PD-1 is phosphorylated at both thyrosine containing motifs ITIM and ITSM. The phosphatase SHP2 (and possible SHP1 as well) is recruited to phosphorylated ITSM. SHP2 dephosphorylates phosphatidylinositol-3-kinase (PI3K) and ZAP70/CD3ζ, ultimately attenuating TCR/CD28 signaling and T cell activation [–].

Possible Homo sapiens genes, matched automatically to the figure's text: APC, CD28, ZAP70
